# Mapk14

Organism: Rattus norvegicus
Source: iPTMnet
Note: the organism is that of the substrates

Substrates (phosphorylation sites) (1):
- Bcl2l11 (Bcl2-like 11): S65 (SIGNOR); PMID 15486195
